MNXR121278: reaction in the MetaNetX namespace

Reaction: GMP + H(+) + an [RNA]-3'-ribonucleoside-2',3'-cyclophosphate = an [RNA]-3'-ribonucleoside-3'-(5'-diphosphoguanosine)
Mass and charge balanced.
Compounds:
- GMP (MNXM1101285; chebi:58115), C10H12N5O8P, charge -2, SMILES NC1=NC2=C(N=CN2[C@@H]2O[C@H](COP(=O)([O-])[O-])[C@@H](O)[C@H]2O)C(=O)N1
- H(+) (MNXM1; mnx:PROTON), H, charge 1, SMILES [H+]
- an [RNA]-3'-ribonucleoside-2',3'-cyclophosphate (MNXM727720; metacycM:Cyclic-Phosphate-Terminated-RNAs), C5H6O9P2*2, charge -2, SMILES [*]OP(=O)([O-])OC[C@H]1O[C@@H]([*])[C@@H]2OP(=O)([O-])O[C@@H]21
- an [RNA]-3'-ribonucleoside-3'-(5'-diphosphoguanosine) (MNXM162926; metacycM:RNA-with-3-prime-pp-5-prime-G-cap), C15H19N5O17P3*2, charge -3, SMILES [*]OP(=O)([O-])OC[C@H]1O[C@@H]([*])[C@H](O)[C@@H]1OP(=O)([O-])OP(=O)([O-])OC[C@H]1O[C@@H](N2C=NC3=C2N=C(N)NC3=O)[C@H](O)[C@@H]1O

The same reaction in each source database:
- MetaCyc RXN-17934: an [RNA]-3'-ribonucleoside-3'-(5'-diphosphoguanosine) => an [RNA]-3'-ribonucleoside-2',3'-cyclophosphate + GMP + H+
